Regulon: BPSL1086 regulon
Species: Burkholderia mallei ATCC 23344
Database: RegPrecise 3
Biological process: Metabolite transport
Regulator family: GntR/MocR
Regulator locus tag: BMA1949
Regulog: BPSL1086 - Burkholderia
Regulator type: Transcription factor
Size: 4 genes in 2 operons
Method: comparative genomics reconstruction; positions are relative to the first gene's start codon

Regulated operons:
- BMA1950-PF00892-aspB. Site: CAACTGTACCG-(13)-CGATTGTACCG-(0)-TTACTGTGCCG-(8)-GATTACAGTTT at -27 (score 19.1). Genes: BMA1950: Riboflavin-specific deaminase; PF00892 (BMA1951): Permease of the drug/metabolite transporter (DMT) superfamily; aspB (BMA1952): Aspartate aminotransferase (AspB-4) (EC 2.6.1.1).
- PF01810. Site: ATCCCGTACCG-(13)-AAACTGTATCG-(0)-GTACTGTACAG-(8)-CACTACACTCA at -110 (score 18.8). Genes: PF01810 (BMAA0052): Transporter, LysE family.
